Phosphatidylcholine Biosynthesis (MetaCyc pathway class)

ModelSEED biochemistry holds 21 reactions in this class.

Broader classes: Phospholipid Biosynthesis; Fatty Acid and Lipid Biosynthesis

Pathways whose reactions all fall in this class (10):
- diacylglycerol biosynthesis (PUFA enrichment in oilseed) (1 reactions)
- phosphatidylcholine biosynthesis I (4 reactions)
- phosphatidylcholine biosynthesis II (5 reactions)
- phosphatidylcholine biosynthesis III (5 reactions)
- phosphatidylcholine biosynthesis IV (5 reactions)
- phosphatidylcholine biosynthesis V (3 reactions)
- phosphatidylcholine biosynthesis VI (2 reactions)
- phosphatidylcholine biosynthesis VII (2 reactions)
- phospholipid remodeling (phosphatidylcholine, yeast) (3 reactions)
- superpathway of phosphatidylcholine biosynthesis (13 reactions)